A drug

## Properties
* Formula: C82H103ClN18O16. (C2H4O2)x

## Efficacy
* Antineoplastic, Gonadotropin-releasing hormone receptor antagonist

## Diseases
* Prostate cancer

## Targets
* GNRHR

## Pathways of the targets
* Neuroactive ligand-receptor interaction (hsa04080)
* GnRH signaling pathway (hsa04912)

Name of this drug: Degarelix acetate (JAN)
KEGG drug D09400
Also called: Firmagon (TN)

## Classification
* Anatomical Therapeutic Chemical (ATC) classification > L ANTINEOPLASTIC AND IMMUNOMODULATING AGENTS > L02 ENDOCRINE THERAPY > L02B HORMONE ANTAGONISTS AND RELATED AGENTS > L02BX Other hormone antagonists and related agents > L02BX02 Degarelix
* USP drug classification > Antineoplastics > Antineoplastics, Other > Antineoplastics, Miscellaneous > Degarelix
* Therapeutic category of drugs in Japan > 2  Agents affecting individual organs > 24  Hormones > 249  Miscellaneous > 2499  Others
* Target-based classification of drugs > G Protein-coupled receptors > Rhodopsin family > Gonadotropin-releasing hormone > GNRHR
* New drug approvals in the USA [br08319.html] > New molecular entities and new therapeutic biological products
* New drug approvals in Japan [br08318.html] > Drugs with new active ingredients
* New drug approvals in the USA, Europe and Japan [br08328.html] > Approval dates by FDA, EMA and PMDA

## Comment
* Therapeutic category: 2499
* ATC code: L02BX02
* Chemical structure group: DG00736
* Product (DG00736): D09400<JP/US>

## Cross-references
* CAS: 934016-19-0
* PubChem: 96026080
* LigandBox: D09400
